Equation: chenodeoxycholate + reduced [NADPH--hemoprotein reductase] + O2 = cholate + oxidized [NADPH--hemoprotein reductase] + H2O + H(+)
Left side:
- chenodeoxycholate: CHEBI:36234; formula C24H39O4, charge -1; SMILES C[C@H](CCC(=O)[O-])[C@H]1CC[C@H]2[C@@H]3[C@H](O)C[C@@H]4C[C@H](O)CC[C@]4(C)[C@H]3CC[C@]12C
- reduced [NADPH--hemoprotein reductase]: GENERIC:11964; reactive part FMNH2 (CHEBI:57618)
- O2 [dioxygen]: CHEBI:15379; formula O2, charge 0; SMILES O=O
Right side:
- cholate: CHEBI:29747; formula C24H39O5, charge -1; SMILES C[C@H](CCC(=O)[O-])[C@H]1CC[C@H]2[C@@H]3[C@H](O)C[C@@H]4C[C@H](O)CC[C@]4(C)[C@H]3C[C@H](O)[C@]12C
- oxidized [NADPH--hemoprotein reductase]: GENERIC:11965; reactive part FMN (CHEBI:58210)
- H2O [water]: CHEBI:15377; formula H2O, charge 0; SMILES O
- H(+) [hydron]: CHEBI:15378; formula H, charge 1; SMILES [H+]
Reaction SMILES (left to right): [H][C@@]12C[C@H](O)CC[C@]1(C)[C@@]1([H])CC[C@@]3(C)[C@@]([H])(CC[C@]3([H])[C@H](C)CCC(=O)[O-])[C@]1([H])[C@H](O)C2.CC1=C(C)C=C2C(=C1)NC1=C(NC(=O)NC1=O)N2C[C@H](O)[C@H](O)[C@H](O)COP(=O)([O-])[O-].O=O>>[H][C@@]12C[C@H](O)CC[C@]1(C)[C@@]1([H])C[C@H](O)[C@@]3(C)[C@@]([H])(CC[C@]3([H])[C@H](C)CCC(=O)[O-])[C@]1([H])[C@H](O)C2.CC1=C(C)C=C2C(=C1)/N=C1/C(=O)[N-]C(=O)N=C1N2C[C@H](O)[C@H](O)[C@H](O)COP(=O)([O-])[O-].[H]O[H].[H+]
Status: approved, chemically balanced.

Enzymes curated in Swiss-Prot (4 proteins, 4 organisms):
- Homo sapiens (Human): CYP8B1 (Q9UNU6; physiological direction left-to-right; experimental; PMID:30465713)
- Mus musculus (Mouse): Cyp8b1 (O88962; physiological direction left-to-right; by similarity)
- Oryctolagus cuniculus (Rabbit): CYP8B1 (O02766; physiological direction left-to-right; by similarity)
- Sus scrofa (Pig): CYP8B1 (Q7YRB2; physiological direction left-to-right; by similarity)

Literature: PMID:30465713

Enzyme classification: EC 1.14.14.139, 5beta-cholestane-3alpha,7alpha-diol 12alpha-hydroxylase
Gene Ontology function: GO:0008397 sterol 12-alpha-hydroxylase activity
Cross-references: MetaCyc RXN-21856
Rhea entry RHEA:65700.
